GNA14 (guanine nucleotide binding protein (G protein), alpha 14)
Signalling relations curated in SPIKE. Organism: Homo sapiens.

Member of: G-alpha (Q) (family); GNA (family)
Interacts with: OPRL1 (IP) [PMID 16189514]